Automatic matches of the figure's words to Homo sapiens gene names (unchecked): COPB2, NUPR1, MAP2K7, MAP2K1, MAP2K2, TGFB1, TGFB2, TGFB3, EPHB2, MAPK1, MAPK3, CRK, MAPK14, AIMP2, GRAP2, AHSA1, POLDIP2, MAPK11, MAPK12, MAPK13, SMAD1, SMAD4, SMAD5, SMAD6, SMAD7, SMAD9, SMAD2, SMAD3

Caption: Proposed model of MAPK/TGF-β/COPB2/NUPR1 axis in control cell proliferation, migration and invasion in PCa cells. Vesicles plays a critical role in membrane transport between ER and Golgi apparatus. COPI-coated vesicles, which contain seven non-clathrin-coated vesicular coat subunits, play its function in the early secretory pathway. COPB2 is one of subunits involving in transport between ER and Golgi. After many researches have been done, we have identified the differential and functional COPB2 protein. On one hand, the COPB2 can be as a molecular to be secreted to serum and be considered as a biomarker to detect some potential PCa patients. On the other hand, more important, COPB2 can promote cell proliferation, migration and invasion via MAPK/TGF-β signaling pathway in PCa. The least but not the last, COPB2 can interaction with NUPR1, which is a transcription factor associated with cancer development and advancement.
Paper: Upregulation of COPB2 Promotes Prostate Cancer Proliferation and Invasion Through the MAPK/TGF-β Signaling Pathway. Yanyan Feng, et al. Front Oncol. 2022;12:865317. PMC9120942, F10
Pathway figure: Upregulation of COPB2 Promotes Prostate Cancer Proliferation and Invasion Through the MAPK/TGFB Signaling Pathway
